Glycerol kinase (glpK, b3926, UniProt P0A6F3); also called ATP:glycerol 3-phosphotransferase, Glycerokinase, GK

Organism: Escherichia coli K-12 MG1655
EC: 2.7.1.30
General function: Involved in phosphotransferase activity, alcohol group as acceptor
Specific function: Key enzyme in the regulation of glycerol uptake and metabolism

Pathways:
glycerol metabolism (PW000914); glycerol metabolism II (PW000915); glycerol metabolism III (sn-glycero-3-phosphoethanolamine) (PW000916); glycerol metabolism IV (glycerophosphoglycerol) (PW000917); glycerol metabolism V (glycerophosphoserine) (PW000918)

Reactions:
Glycerol + Adenosine triphosphate => Hydrogen ion + Adenosine diphosphate + Glycerol 3-phosphate + ADP

Metabolites:
Adenosine triphosphate; ADP; Glycerol; Glycerol 3-phosphate; Hydrogen ion

Gene Ontology:
Function: catalytic activity; glycerol kinase activity; kinase activity; phosphotransferase activity, alcohol group as acceptor; transferase activity; transferase activity, transferring phosphorus-containing groups
Process: alcohol metabolic process; alditol metabolic process; carbohydrate metabolic process; glycerol metabolic process; glycerol-3-phosphate metabolic process; metabolic process; polyol metabolic process; primary metabolic process; small molecule metabolic process

References:
PMID 9278503, PMID 10090737, PMID 9817843, PMID 8170944, PMID 8899705, PMID 16738553, PMID 8430315, PMID 2544860, PMID 9843423, PMID 8631672, PMID 2826434, PMID 8346018, PMID 1372899